Possible Homo sapiens genes, matched automatically to the figure's text: FES, ALDH1A1, AGRP, LYST

Caption: Artemisinin biosynthetic pathway. Art acid artemisinic acid, ADS amorpha-4, 11-diene synthase, Aldh1 aldehyde dehydrogenase 1, CYP cytochrome P 450 CYP71AV1, DBR2 double bond reductase 2, DXR 1-deoxyxylulouse 5-phosphate reductoisomerase, DXS 1-deoxyxylulose 5- phosphate synthase, FPS farnesyl diphosphate synthase, HMGR 3-hydroxy-3-methylglutaryl-CoA reductase, HMG-CoA 3-hydroxy-3-methylglutaryl-CoA, MEP nonmevalonate pathway (plastid pathway), RED1 dihydroartemisinic aldehyde reductase 1.
Paper: Trichomes + roots + ROS = artemisinin: regulating artemisinin biosynthesis in Artemisia annua L. Khanhvan T. Nguyen, et al. In Vitro Cell Dev Biol Plant. ;47(3):329-338. PMC3110715, Figure 1
Pathway figure: Artemisinin biosynthetic pathway
